Chitin degradation in Enterobacter sp. (strain 638)

Class: Glycan degradation

Member: Chitooligosaccharide deacetylase, gene chbG (Ent638_1711), UniProt A4W9L0, EC 3.5.1.105
  N,N'-diacetylchitobiose + H2O = N-acetyl-beta-D-glucosaminyl-(1->4)-D-glucosamine + acetate [RHEA:27469]
  diacetylchitobiose-6'-phosphate + H2O = N'-monoacetylchitobiose-6'-phosphate + acetate [RHEA:35083]
  Cofactors: Mg(2+)
  Location: Cytoplasm
  Evidence for the pathway: by sequence model
